SGO1: pathway-derived functional interactions
Reactome functional interaction network. Organism: Homo sapiens.

SGO1 is acted on by [activation, catalysis, same complex, shared input] PLK1.
SGO1 is acted on by [catalysis] CCNA2, CCNB1, CCNB2, CDK1, ESPL1.
SGO1 is functionally linked, without direction, to [same complex, same reaction, shared input] CDC42, DIAPH2.
SGO1 is functionally linked, without direction, to [same complex, shared input] AHCTF1, AURKB, B9D2, BIRC5, BUB1, BUB1B, BUB3, CDC20, CDCA5, CDCA8, CENPA, CENPC, CENPE, CENPF, CENPH, CENPI, CENPK, CENPL, CENPM, CENPN, CENPO, CENPP, CENPQ, CENPS, CENPT, CENPU, CKAP5, CLASP1, CLASP2, CLIP1, DSN1, DYNC1H1, DYNC1I1, DYNC1I2, DYNC1LI1, DYNC1LI2, DYNLL1, DYNLL2, EML4, ERCC6L, INCENP, ITGB3BP, KIF18A, KIF2A, KIF2B, KIF2C, KNL1, KNTC1, MAD1L1, MAD2L1, MAPRE1, MIS12, NDC80, NDE1, NDEL1, NSL1, NUDC, NUF2, NUP107, NUP133, NUP160, NUP37, NUP43, NUP85, NUP98, PAFAH1B1, PDS5A, PDS5B, PMF1, PPP1CC, RAD21, RANBP2, RANGAP1, RCC2, RPS27, SEC13, SEH1L, SGO2, SKA1, SKA2, SMC1A, SMC3, SPC24, SPC25, SPDL1, STAG1, STAG2, TAOK1, WAPL, XPO1, ZW10, ZWILCH, ZWINT.
SGO1 is inhibited by (-) [inhibition] PPP2CA, PPP2R1A.